KinO, Lysine/ornithine N-oxygenase (MITE MITE0000325; genpept MHN9096792.1)

Monooxygenation in the ornithine N5 position
Entry retired

Reaction 1: monooxygenation. Monooxygenation in the ornithine N5 position
  NCCC[C@H](N)C(=O)O => N[C@@H](CCCNO)C(=O)O (Monooxygenation in the ornithine N5 position)
  reaction SMARTS: [#6:1](-[#6:8]-[#7:9])-[#6:2]-[#6@:3](\[#7:7])-[#6:4](-[#8:6])=[#8:5]>>[#6:1](-[#6:8]-[#7:9]-[#8])-[#6:2]-[#6@:3](\[#7:7])-[#6:4](-[#8:6])=[#8:5]
  evidence: Inference from genomic data and chemical structure; doi:10.64898/2026.02.23.707395

References: doi:10.64898/2026.02.23.707395